PtmC, Alcohol dehydrogenase/reductase (MITE MITE0000237; uniprot UPI00026405E6, genpept APD26282.1)

Organism: Streptomyces pactum
Cluster: pactamide A, pactamide B, pactamide C, pactamide D (MIBiG BGC0001726)
Cofactors: NAD, NADP
Reductive cyclization of five- (ikarugamycin) and six-membered (pactamide) rings in polycyclic tetramate macrolactams.

Reaction 1: cyclization, reduction. Reductive cyclization to form a 6-membered ring in pactamide pathway.
  CCC1CC2CC3C=CC=CC(=O)NCCCC4NC(=O)C(=C4O)C(=O)C=CC=CCC3C2C1C => CCC1CC2CC3C4CC=CC(=O)NCCCC5NC(=O)C(=C5O)C(=O)C=CC4CCC3C2C1C (Reductive cyclization of pactamide C, leading to pactamide A.)
  reaction SMARTS: [#6:1]-[#6:2]-[#6:3]1-[#6:10]-[#6:9]2-[#6:5](-[#6:6]3-[#6:12]-[#6:13]=[#6:14]-[#6:15]=[#6:16]-[#6:17](=[#8:19])-[#6:18]4-[#6:21](=[#8:25])-[#7:22]-[#6:23](-[#6:26]-[#6:27]-[#6:28]-[#7:29]-[#6:30](-[#6:32]=[#6:33]-[#6:34]=[#6:35]-[#6:7]-3-[#6:8]-2)=[#8:31])-[#6:20]=4-[#8:24])-[#6:4]-1-[#6:11]>>[#6:1]-[#6:2]-[#6:3]1-[#6:10]-[#6:9]2-[#6:5](-[#6:6]3-[#6:12]-[#6:13]-[#6:14]4-[#6:35](-[#6:7]-3-[#6:8]-2)-[#6:34]-[#6:33]=[#6:32]-[#6:30](=[#8:31])-[#7:29]-[#6:28]-[#6:27]-[#6:26]-[#6:23]2-[#6:20](-[#8:24])=[#6:18](-[#6:21](=[#8:25])-[#7:22]-2)-[#6:17](=[#8:19])-[#6:16]=[#6:15]-4)-[#6:4]-1-[#6:11]
  evidence: In vitro assay; doi:10.1039/C6SC03875A
Reaction 2: cyclization, reduction. Reductive cyclization to form a 5-membered ring.
  CCC1C(C)CC2C3C=CC=CC(=O)C4=C(O)C(CCCNC(=O)C=CC=CC3C=CC12)NC4=O => CCC1C(C)CC2C1C=CC1C3CC=CC(=O)NCCCC4NC(=O)C(=C4O)C(=O)C=CC3CC12 (Reductive cyclization of preikarugamycin intermediate, leading to ikarugamycin.)
  reaction SMARTS: [#6:1]1(-[#6:11]-[#6:35])-[#6:5]2-[#6:6]=[#6:9]-[#6:8]3-[#6:13]=[#6:14]-[#6:15]=[#6:16]-[#6:17](=[#8:19])-[#7:18]-[#6:20]-[#6:21]-[#6:22]-[#6:23]4-[#6:25](=[#6:27](-[#6:30](=[#8:32])-[#6:31]=[#6:33]-[#6:34]=[#6:12]-[#6:7]-3-[#6:4]-2-[#6:3]-[#6:2]-1-[#6:10])-[#6:28](=[#8:29])-[#7:24]-4)-[#8:26]>>[#6:1]1(-[#6:11]-[#6:35])-[#6:5]2-[#6:6]=[#6:9]-[#6:8]3-[#6:13]4-[#6:34](-[#6:12]-[#6:7]-3-[#6:4]-2-[#6:3]-[#6:2]-1-[#6:10])-[#6:33]=[#6:31]-[#6:30](=[#8:32])-[#6:27]1-[#6:28](=[#8:29])-[#7:24]-[#6:23](-[#6:25]=1-[#8:26])-[#6:22]-[#6:21]-[#6:20]-[#7:18]-[#6:17](=[#8:19])-[#6:16]=[#6:15]-[#6:14]-4
  evidence: In vitro assay; doi:10.1039/C6SC03875A
Reaction 3: cyclization, reduction. Reductive cyclization to form a 5-membered ring in isoikarugamycin pathway.
  CCC1C(C)CC2C3C=CC=CC(=O)C4=C(O)C(CCCNC(=O)C=CC=CC3C=CC12)NC4=O => CCC1C(C)CC2C1C=CC1C3C=CCC(=O)NCCCC4NC(=O)C(=C4O)C(=O)C=CC3CC12 (Reductive cyclization of preikarugamycin intermediate, leading to isoikarugamycin.)
  reaction SMARTS: [#6:1]1(-[#6:11]-[#6:35])-[#6:5]2-[#6:6]=[#6:9]-[#6:8]3-[#6:13]=[#6:14]-[#6:15]=[#6:16]-[#6:17](=[#8:19])-[#7:18]-[#6:20]-[#6:21]-[#6:22]-[#6:23]4-[#6:25](=[#6:27](-[#6:30](=[#8:32])-[#6:31]=[#6:33]-[#6:34]=[#6:12]-[#6:7]-3-[#6:4]-2-[#6:3]-[#6:2]-1-[#6:10])-[#6:28](=[#8:29])-[#7:24]-4)-[#8:26]>>[#6:1]1(-[#6:11]-[#6:35])-[#6:5]2-[#6:6]=[#6:9]-[#6:8]3-[#6:13]4-[#6:34](-[#6:12]-[#6:7]-3-[#6:4]-2-[#6:3]-[#6:2]-1-[#6:10])-[#6:33]=[#6:31]-[#6:30](=[#8:32])-[#6:27]1-[#6:28](=[#8:29])-[#7:24]-[#6:23](-[#6:25]=1-[#8:26])-[#6:22]-[#6:21]-[#6:20]-[#7:18]-[#6:17](=[#8:19])-[#6:16]-[#6:15]=[#6:14]-4
  evidence: In vitro assay; doi:10.1039/C6SC03875A

References: doi:10.1039/C6SC03875A, doi:10.1021/jacs.5c04971